Relations of Homo sapiens KDM8 in HumanCyc, through Pathway Commons
Pathway Commons derived these pairs by rule from the database's reactions. Any PMIDs belong to those reactions, and may not test the pair.

KDM8 catalyses a step that follows the step catalysed by ABAT; ADPRH; D2HGDH [PMID 15070399]; GOT1 [PMID 7460273, 27827456]; GOT1L1; GPT [PMID 1931970, 9119391, 11863375, 22851697, 24100311, 29563586]; GPT2 [PMID 11863375]; IDH1 [PMID 10521434, 11083877, 15173171, 22851697, 24100311, 29563586]; IDH2 [PMID 11969]; KDM3A [PMID 16603237, 27337104]; KDM5C [PMID 27337104]; KDM6B [PMID 27337104]; L2HGDH; PARK7 [PMID 25416785]; PSAT1 [PMID 12633500, 22851697, 24100311, 29563586].
KDM8 controls consumption of 2-oxoglutarate(2-) [PMID 22851697, 24100311, 29563586].
KDM8 controls production of succinate(2-) [PMID 22851697, 24100311, 29563586].